Organism: Homo sapiens
Source: HPMR, functional category of intercellular communication
Parent category: receptor

Members (2):
- TNFRSF1A, TNFRSF25

Category: tr12 tnf ngf